SHLD3
Organism: Homo sapiens
Identifier: Q6ZNX1
Protein name: Shieldin complex subunit 3

Regulation collected from pathway and interaction resources:
Binding partners, no direction known: MAD2L2 [HINT, IntAct; PMID 29656893, 31796627, 32332881, 33597306, 34174285]

Intercellular roles and location: intracellular